Reaction: PMF [side 1] + beta-L-arabinopyranose [side 1] = PMF [side 2] + beta-L-arabinopyranose [side 2]
Mass and charge balanced. Transport between compartments.
Compounds:
- PMF (MNXM01; mnx:PMF), H, charge 1, SMILES [H+]
- beta-L-arabinopyranose (MNXM1369603; chebi:40886), C5H10O5, charge 0, SMILES O[C@@H]1[C@@H](O)[C@@H](O)OC[C@@H]1O

The same reaction in each source database:
- ModelSEED: H+ [outside] + beta-L-arabinopyranose [outside] = H+ [inside] + beta-L-arabinopyranose [inside]

Names: TRANS-RXNAVI-26524.ce.brachyexp.BETA-L-ARABINOSE_BETA-L-ARABINOSE

Source identifiers: ModelSEED rxn29547
MetaNetX MNXR178834
